Type: microRNA
Organism: Homo sapiens

Targets:
[this microRNA] represses the expression of MAP3K7 by post transcriptional regulation. PMID 26391398

Regulator: hsa-miR-143-3p
Identifier: URS00005C2A6D_9606